Candidate Homo sapiens genes, from OCR of the figure and alias matching: EGF, PC, LPA
Candidate Mus musculus genes, from OCR of the figure and alias matching: Egf, Ps, pc, bh

Caption: Schematic representation of LPA-dependent platelet-induced tumor cell metastasis. Tumor cell-induced platelet production of bioactive LPA (inhibitor: LPA receptor antagonist Ki16425) requires a first step of platelet aggregation that is prevented by selective inhibitors of αIIbβ3 integrin (RGDS, ReoPro), adenosine 5′-diphosphate activating pathway (Apyrase), and P2Y12 inhibitor (Clopidogrel). The second step requires the activation of phospholipases A1 and A2 (inhibitor: Palmostatin B) degrading membrane phospholipids among direct (phosphatidic acid) or indirect (phosphatidylcholine, phosphatidylserine, and phosphatidylethanolamine) precursors of LPA (LPC, lysophosphatidylserine, and lysophosphatidylethanolamine), that in turn are hydrolyzed by ATX/LysoPLD (ATX; lysoPLD inhibitors: BMP22 en PF-8380), released by activated platelets acting as free enzymes and/or bound to β3 integrins (αIIbβ3 and αVβ3). LPE, lysophosphatidylethanolamine; LPS, lysophosphatidyserine; PA, phosphatidic acid; PC, phosphatidylcholine; PE, phosphatidylethanolamine; PLA1, phospholipase A1; PLA2, phospholipase A2; PS, phosphatidylserine.
Paper: Interaction of platelet-derived autotaxin with tumor integrin αVβ3 controls metastasis of breast cancer cells to bone. Raphael Leblanc, et al. Blood. 2014 Nov 13;124(20):3141-3150. PMC4231421, F7
Pathway figure: LPA-dependent platelet-induced tumor cell metastasis
